GOSR1
Organism: Homo sapiens
Identifier: O95249
Protein name: Golgi SNAP receptor complex member 1

Regulation collected from pathway and interaction resources:
Signalling regulators without a cited paper, each activates GOSR1: MMP7, RPA2 [Wang]
Binding partners, no direction known: DSC1 [SPIKE; PMID 20562859]; NAPA [HINT, HPRD, SPIKE; PMID 30833792, 33961781, 35271311, 8636227, 9325254, 16189514]; NSF [HINT, HPRD, SPIKE; PMID 20562859, 35271311, 8636227, 9325254]; PKP1 [SPIKE; PMID 20562859]; STX5 [HINT, HPRD, Lit-BM-17, SPIKE; PMID 11927603, 12388752, 9094723, 9647643, 9325254, 16189514, 20562859]

Intercellular roles and location: intracellular, transmembrane, transmembrane predicted